Organism: Homo sapiens

Ligands in cell-cell communication lists:
- Acetylcholine (made or released through CHAT): listed by CellPhoneDB v5; Signaling by Acetylcholine; ligand-receptor
- Acetylcholine (made or released through SLC10A4+CHAT): listed by CellPhoneDB v5; Signaling by Choline acetyltransferase; ligand-receptor
- Acetylcholine (made or released through SLC18A3+CHAT): listed by CellPhoneDB v5; Signaling by Choline acetyltransferase; ligand-receptor
- Acetylcholine (made or released through SLC5A7+CHAT): listed by CellPhoneDB v5; Signaling by Choline acetyltransferase; ligand-receptor
- CHAT (Choline O-acetyltransferase): listed by OmniPath ligrecextra
- CHAT+SLC10A4: listed by OmniPath ligrecextra; PMID 25176177, 33674322
- CHAT+SLC18A3: listed by OmniPath ligrecextra; PMID 33674322
- CHAT+SLC5A7: listed by OmniPath ligrecextra; PMID 33674322
- SLC10A4+SLC10A4+CHAT: listed by CellChatDB v2; Ach signalling; non-protein signaling; PMID 33674322, 25176177
- SLC18A3+CHAT: listed by CellChatDB v2; Ach signalling; non-protein signaling; PMID 33674322
- SLC5A7+CHAT: listed by CellChatDB v2; Ach signalling; non-protein signaling; PMID 33674322

Receptor: CHRNA4+CHRNB2